# AP-2 complex subunit sigma-1
KEGG ortholog K11827
Symbol: AP2S1

[Pathways]
- Lysosome (map04142)
- Endocytosis (map04144)
- Synaptic vesicle cycle (map04721)
- Endocrine and other factor-regulated calcium reabsorption (map04961)
- Huntington disease (map05016)

[Diseases]
- Familial hypocalciuric hypercalcemia (H02026)

[Functional classification]
- KEGG Orthology (KO) > Brite Hierarchies > Protein families: genetic information processing > Membrane trafficking
- Membrane trafficking > Endocytosis > Clathrin-mediated endocytosis > AP-2 complex

[Genes in model organisms]
- Homo sapiens (human): AP2S1
- Mus musculus (house mouse): Ap2s1
- Drosophila melanogaster (fruit fly): AP-2sigma
- Caenorhabditis elegans (nematode): aps-2
- Saccharomyces cerevisiae (budding yeast): APS2
- Arabidopsis thaliana (thale cress): AT1G47830
- Rattus norvegicus (rat): Ap2s1
- Danio rerio (zebrafish): ap2s1
- Schizosaccharomyces pombe (fission yeast): aps2
- Oryza sativa japonica (Japanese rice): 4351755

[Cross-references]
- TC: 9.B.278.1.4

[References]
- Winterpacht A et al. Human CLAPS2 encoding AP17, a small chain of the clathrin-associated protein complex: cDNA cloning and chromosomal assignment to 19q13.2-->q13.3. Cytogenet Cell Genet 75:132-5 (1996) PMID:9040778
- Lau AW and Chou MM. The adaptor complex AP-2 regulates post-endocytic trafficking through the non-clathrin Arf6-dependent endocytic pathway. J Cell Sci 121:4008-17 (2008) doi:10.1242/jcs.033522
